HAD superfamily phosphatase
KEGG ortholog K11777

Functional classification:
* KEGG Orthology (KO) > Not Included in Pathway or Brite > Poorly characterized > General function prediction only

Cross-references:
* COG: COG0546
